Relations of Homo sapiens TRMT2A in HumanCyc, through Pathway Commons
These relations were computed from reaction records, so a cited paper may support only one of the underlying steps.

TRMT2A catalyses a step that follows the step catalysed by MAT1A [PMID 9175157]; MAT2A [PMID 9175157]; MAT2B [PMID 9175157].
TRMT2A catalyses a step that precedes the step catalysed by AHCY [PMID 18769049]; AHCYL1; AHCYL2.
TRMT2A controls consumption of S-adenosyl-L-methionine zwitterion.
TRMT2A controls production of S-adenosyl-L-homocysteine zwitterion.